Organism: Homo sapiens
Source: UbiBrowser, known E3 ligase substrates

Substrates (5):
- NTRK1 (neurotrophic receptor tyrosine kinase 1): PMID 29715200
- IRS1 (insulin receptor substrate 1): PMID 33991522
- CHEK1 (checkpoint kinase 1): PMID 32357935
- AKT1 (AKT serine/threonine kinase 1): PMID 33152664
- SMURF2 (SMAD specific E3 ubiquitin protein ligase 2): PMID 23973329

E3 family: RING
E3 ubiquitin ligase: TRAF4 (TNF receptor associated factor 4)
